NSUN2 (Homo sapiens): relations recorded in Comparative Toxicogenomics Database
This database curates links between chemicals and genes. Its gene-to-gene pairs are inferred by rule, often only because both genes are linked to the same chemical, so the cited papers may not show a direct effect.

NSUN2 has its expression controlled by FGF2 [PMID 37664457].
NSUN2 has its state changed by OGA.
NSUN2 is affected by 17beta-estradiol [PMID 31614463]; 2,2',4,4'-Tetrabromodiphenyl ether [PMID 31675489]; 2,4-dibromophenyl 2,4,6-tribromophenyl ether [PMID 31675489]; 4,4'-sulfonyldiphenol [PMID 31945527]; Arsenic [PMID 25304211]; CGP 52608 [PMID 28238834]; FR900359 [PMID 37730182]; N-methyl-4-phenylpyridinium [PMID 24806433]; Resveratrol [PMID 23557933]; atrazine [PMID 22378314]; benzo[a]pyrene diol epoxide I [PMID 19150397]; bis(2-chloroethyl) sulfide [PMID 19845377]; bisphenol A [PMID 29275510, 31675489]; caffeine [PMID 35688186]; chloropicrin [PMID 26352163]; copper(II) sulfate [PMID 19549813]; coumarin [PMID 35688186]; cyclosporin A [PMID 20106945]; decabromodiphenyl ether [PMID 31675489]; doxorubicin [PMID 29803840]; enzyme inhibitor [PMID 23301498]; ethyl methanesulfonate [PMID 23649840]; hydrogen peroxide [PMID 20044591]; ivermectin [PMID 32959892]; lead(0) [PMID 28903495].
NSUN2 is affected by menadione [PMID 20044591]; methyl methanesulfonate [PMID 23649840]; perfluorohexanesulfonic acid [PMID 25812627]; perfluorononanoic acid [PMID 25812627]; perfluorooctane-1-sulfonic acid [PMID 25812627]; perfluorooctanoic acid [PMID 25812627]; potassium chromate [PMID 22714537]; ribonucleotide; silicon dioxide [PMID 25895662]; sunitinib [PMID 31533062]; valproic acid [PMID 23179753, 25979313]; venlafaxine hydrochloride [PMID 16341940].
NSUN2 is in a complex with RORA.